# Septin4-Septin5-pnut complex
Organism: Drosophila melanogaster
Complex Portal accession: CPX-26529
Assembly: Heterohexamer

Complex regulates actomyosin ring assembly, contraction and disassembly during cell wound repair, playing a key role in preventing cell damage and death during physiological and environmental stresses. Interacts with F-actin and promotes its bundling and bending. Anillin (Q9V4P1) regulates formation and function of the Septin1-Septin2-pnut complex (CPX-26526) but not the Septin4-Septin5-pnut complex (this complex).

Properties: The Septin1-Septin2-pnut complex consists of corresponding components from the same two Septin groups as the Septin4-Septin5-pnut complex. However, the two differ in their degree of F-actin bending activities with this complex able to direct a higher curvuture of actin filaments, enabling differential regulation of actin dynamics. Septin organisation is controlled and canonical hetero-hexamer Septin complexes is thought to be required for the generation of curved actin filaments.

Gene Ontology: mitotic cytokinesis (GO:0000281); septin complex (GO:0031105); septin ring (GO:0005940); photoreceptor cell development (GO:0042461)

Components:
- pnut (Protein peanut, UniProt P40797), 2 copies
- Septin4 (UniProt Q0KHR7), 2 copies
- Septin5 (UniProt Q7KLG8), 2 copies

Evidence: biological system reconstruction evidence based on paralogy evidence used in manual assertion (ECO:0005546)
References: PMID 40171709, PMID 36576069